# Liver-expressed antimicrobial peptide 1
KEGG compound C16063
Also called: LEAP-1

[Properties]
* Sequence: Asp Thr His Phe Pro Ile Cys Ile Phe Cys Cys Gly Cys Cys His Arg Ser Lys Cys Gly Met Cys Cys Lys Thr (Disulfide bridge: 7-23; 10-22; 11-19; 13-14)
* Type: Peptide
* Organism: Homo sapiens

[Classification]
* Bioactive peptides > Others > Microbicidal and cytotoxic peptide

[Cross-references]
* PubChem: 47205373
* ChEBI: 80285
* NIKKAJI: J2.797.102D
